Subunit: CUBN
Organism: Homo sapiens

Complexes listed under this subunit:
1. Cubilin-intrinsic factor-cobalamin complex: CUBN x3, CBLIF x3 [CORUM, PDB; PMID 14576052; PDB:3kq4]
2. Cubam complex: CUBN x3, AMN [CORUM, CellChatDB, CellPhoneDB, ComplexPortal, PDB; PMID 14576052, 14755292, 30523278; PDB:6gje]